Organism: Cricetulus griseus (Chinese hamster) (Cricetulus barabensis griseus)

Sub-pathway: phosphatidylcholine from phosphocholine
Step 1 of 2: Choline-phosphate cytidylyltransferase A, gene PCYT1A, UniProt P49584, EC 2.7.7.15
  phosphocholine + CTP + H(+) => CDP-choline + diphosphate [RHEA:18997] PMID:8185307
  Regulation: Interconverts between an inactive cytosolic form and an active membrane-bound form (By similarity). Activation involves disruption of an inhibitory interaction between helices at the base of the active site and the autoinhibitory (AI) region (By similarity). Activated by N-methylethanolamine (PubMed:8185307).
  Location: Cytoplasm, cytosol. Membrane; Peripheral membrane protein. Endoplasmic reticulum membrane; Peripheral membrane protein. Nucleus
  Function: Catalyzes the key rate-limiting step in the CDP-choline pathway for phosphatidylcholine biosynthesis.
  Evidence for the pathway: experimental (PMID:8185307)

Pathway: phosphatidylcholine biosynthesis (phospholipid metabolism) in Cricetulus griseus (Chinese hamster) (Cricetulus barabensis griseus).
